A2A and NO signaling pathway regulate the expression of VEGF in normal and late-onset pre-eclampsia
Adenosine A2A receptor regulates expression of vascular endothelial growth factor in feto-placental endothelium from normal and late-onset pre-eclamptic pregnancies. Jesenia Acurio, et al. Purinergic Signal. 2017 Mar;13(1):51-60. PMC5334198, Fig. 6

A2A and NO signaling pathway regulate the expression of VEGF in normal and late-onset pre-eclampsia. In human feto-placental endothelium from normal pregnancy, activation of A2A adenosine receptor triggers an intracellular pathway involved increased generation of cAMP, activation (serine1175 phosphorylation) of nitric oxide synthase (eNOS), and generation of nitric oxide (NO) from L-arginine. Nitric oxide increases mRNA levels of VEGF via unknown (?) mechanism(s), which may include protein nitration. This A2A-NO-VEGF pathway can lead to a pro-angiogenic behavior of feto-placental endothelium, since it can stimulate cell proliferation/migration and tube formation. In LOPE, this A2A-mediated intracellular pathway is elevated (⇪), in particular eNOS activation, NO synthesis, and VEGF expression. Upregulation of A2A-NO-VEGF pathway observed in LOPE may constitute a compensatory mechanism to hypoxia in the placenta

Text mining of the figure suggests these Homo sapiens genes: VEGFA, VEGFD, VEGFB, NOS3, PGF, VEGFC
